KCTD10 (potassium channel tetramerisation domain containing 10)
Signalling relations curated in SPIKE. Organism: Homo sapiens.

- Upstream: SP1 activates (+) KCTD10 by transcription regulation [Liu 2009, PMID 19154347]
- Interacts with: RHOB (Y2H) [PMID 19637314]